The Pertussis Toxin (PTX) Family (TC 1.C.72)

Transporter Classification Database family. Class 1: Channels/Pores; subclass 1.C: Pore-Forming Toxins (Proteins and Peptides).

Pertussis toxin is an NAD-dependent ADP-ribosyltransferase. It catalyzes the ADP-ribosylation of a cysteine in the alpha subunit of heterotrimeric G proteins. In the absence of G proteins it also catalyzes the cleavage of NAD(+) into ADP-ribose and nicotinamide. It irreversibly uncouples the G-alpha GTP-binding proteins from their membrane receptors.

Pertussis toxin contains five different chains, S1-S5. They are organized into 2 functional subunits: A, composed of S1 (which is toxic) and B, containing S2, S3, S5, and two copies of S4 (B binds to the membrane receptors). Dimers of S2-S4 and S3-S4 are held together by S5. The x-ray structure has been solved to 2.9 Å resolution (Hazes et al., 1996; Stein et al., 1994).

Pertussis toxin subunits require the Sec-dependent general secretory pathway (TC #3.A.5) for export across the cytoplasmic membrane to the periplasm. The type IV secretion pathway (IVSP) system (TC #3.A.7) then exports it across the outer membrane. Finally, unlike most other IVSP substrates, the holotoxin autotranslocates itself across the host cytoplasmic membrane into the host cell (Gauthier et al., 2003). Thus it must form a channel. Complex B (S2S3(S4)2S5) binds the glycan receptors on the host cell surface and facilitates translocation of the toxic subunit (S1) across the membrane (Beddoe et al., 2010). Subunits S2 and S3 are related and may be distantly related to members of the Aerolysin Family (TC #1.C.4).

A homologue, ArtAB of Salmonella enterica (TC#1.C.72.2.1), shows sequence similarity with pertussis toxin A, but ArtB shows little similarity with the S2-55 subunits of pertussis toxin. It shows no conserved domains in the CDD. However, homologues of ArtB are found in many Salmonella strains including Typhi, and Paratyphi, in Yersinia pestis and Y. enterocolitica, in the subtilase cytotoxin of E. coli (TC# 1.C.72.3.1) and in hypothetical proteins of Bordetella species including B. pertussis.